EIF2D (eukaryotic translation initiation factor 2D)
Signalling relations curated in SPIKE. Organism: Homo sapiens.

Interacts with: RAD51 (IP) [PMID 17353931]